SynGO synapse annotation of Rps5
Organism: Mus musculus
Type: Gene Ontology causal activity model
Rationale: 18/5/2018 Pim rule: NAS_CPLX_1 rationale: Ribosomes are present in the axonal compartment (Fig.1, RL22 used as marker protein using the RiboTag mouse line; electron and fluorescence microscopy) and protein translation is shown to occur in this compartment (PMID:27321671). RS5 is a generally accepted constituent of the ribosome. No functions of RS5 are known independent from the ribosomal complex. Inference to term "ribosome (GO:0005840)" part_of "presynapse (GO:0098793)" is trivial. C_ref CC: SynGO ID #1681 ("presynaptic ribosome") P_inf CC: SynGO ID #3214 P_inf CC additional: - Biesemann et al.(2014), PMID:24413018, TableS1, prep:synapse - Bayes et al.(2012), PMID:23071613, TableS1, prep:psd - Distler et al.(2014), PMID:25211037, Table S1, prep:synapse Complex membership: RS5 protein is a fixed member of the 40S ribosomal subunit complex. - Shown in crystal structure (PMID:28138070, see Fig.1, name: us7) - GO annotations to "structural constituent of ribosome (GO:0003735)" (ISO and IEA). Experimental description: "In-depth protein profiling of the postsynaptic density from mouse hippocampus using data-independent acquisition proteomics."
Gene products: Rps5

Annotated activities:
1. activity of Rps5 [author statement without traceable support: PMID 25211037]
   occurs in: ribosome (part of presynapse) [PMID 25211037]